Scg2 (MGI:MGI:103033)
GO-CAM causal activity model. Organism: Mus musculus.

Other statements:
- Scg2 (located in dense core granule) [direct assay: PMID 14622145]